Acetylcholine (part 3 of 3)
Rattus norvegicus, Comparative Toxicogenomics Database, MeSH D000109

- [Acetylcholine co-treated with Lipopolysaccharides] results in increased vasoconstriction, in Lung (PMID 10598616)
- Acetylcholine inhibits the reaction [Norepinephrine results in increased vasoconstriction], in Aorta, Endothelium, Vascular (PMID 8739250)
- Acetylcholine inhibits the reaction [Norepinephrine results in increased vasoconstriction], in Aorta (PMID 17139187)
- Acetylcholine inhibits the reaction [Phenylephrine results in increased vasoconstriction], in Aorta (PMID 10744360, 18801486, 32791093)
- Acetylcholine inhibits the reaction [Phenylephrine results in increased vasoconstriction], in Aorta, Thoracic (PMID 17374653, 24886175, 24932781)
- Acetylcholine inhibits the reaction [Phenylephrine results in increased vasoconstriction], in Thoracic Arteries (PMID 30244120)
- Acetylcholine inhibits the reaction [Phenylephrine results in increased vasoconstriction], in Mesenteric Arteries (PMID 24886175, 31054354, 32980420)
- Acetylcholine inhibits the reaction [Phenylephrine results in increased vasoconstriction], in Kidney (PMID 33476711)
- Acetylcholine inhibits the reaction [Phenylephrine results in increased vasoconstriction], in Arteries (PMID 35598716)
- Acetylcholine results in decreased vasoconstriction, in Aorta (PMID 27287418)
- AGT protein inhibits the reaction [Acetylcholine inhibits the reaction [Phenylephrine results in increased vasoconstriction]], in Aorta, Thoracic (PMID 17374653)
- alpha-tocopherol phosphate inhibits the reaction [XDH inhibits the reaction [Acetylcholine inhibits the reaction [Norepinephrine results in increased vasoconstriction]]], in Aorta, Endothelium, Vascular (PMID 8739250)
- Arsenic Trioxide inhibits the reaction [Acetylcholine inhibits the reaction [Phenylephrine results in increased vasoconstriction]], in Mesenteric Arteries (PMID 31054354)
- AVE 7688 promotes the reaction [Acetylcholine inhibits the reaction [Norepinephrine results in increased vasoconstriction]], in Aorta (PMID 17139187)
- Dexamethasone inhibits the reaction [[Acetylcholine co-treated with Lipopolysaccharides] results in increased vasoconstriction], in Lung (PMID 10598616)
- Ditiocarb inhibits the reaction [Acetylcholine inhibits the reaction [Phenylephrine results in increased vasoconstriction]], in Aorta (PMID 18801486)
- EDN1 protein inhibits the reaction [Acetylcholine inhibits the reaction [Phenylephrine results in increased vasoconstriction]], in Aorta (PMID 18801486)
- EDN1 protein inhibits the reaction [Acetylcholine inhibits the reaction [Phenylephrine results in increased vasoconstriction]], in Aorta, Thoracic (PMID 24932781)
- ferulic acid inhibits the reaction [Fructose inhibits the reaction [Acetylcholine results in decreased vasoconstriction]], in Aorta (PMID 27287418)
- Fructose inhibits the reaction [Acetylcholine results in decreased vasoconstriction], in Aorta (PMID 27287418)
- Indomethacin inhibits the reaction [Acetylcholine inhibits the reaction [Phenylephrine results in increased vasoconstriction]], in Thoracic Arteries (PMID 30244120)
- Lipopolysaccharides inhibits the reaction [Acetylcholine inhibits the reaction [Phenylephrine results in increased vasoconstriction]], in Aorta, Thoracic (PMID 38229310)
- Losartan inhibits the reaction [AGT protein inhibits the reaction [Acetylcholine inhibits the reaction [Phenylephrine results in increased vasoconstriction]]], in Aorta, Thoracic (PMID 17374653)
- Mercuric Chloride inhibits the reaction [Acetylcholine inhibits the reaction [Phenylephrine results in increased vasoconstriction]], in Kidney (PMID 33476711)
- Nitric Oxide inhibits the reaction [XDH inhibits the reaction [Acetylcholine inhibits the reaction [Norepinephrine results in increased vasoconstriction]]], in Aorta, Endothelium, Vascular (PMID 8739250)
- N-(oxo-5,6-dihydrophenanthridin-2-yl)-N,N-dimethylacetamide hydrochloride inhibits the reaction [EDN1 protein inhibits the reaction [Acetylcholine inhibits the reaction [Phenylephrine results in increased vasoconstriction]]], in Aorta, Thoracic (PMID 24932781)
- perfluorooctane sulfonic acid inhibits the reaction [Acetylcholine inhibits the reaction [Phenylephrine results in increased vasoconstriction]], in Mesenteric Arteries (PMID 32980420)
- [polyethylene glycol-superoxide dismutase co-treated with acetovanillone] inhibits the reaction [EDN1 protein inhibits the reaction [Acetylcholine inhibits the reaction [Phenylephrine results in increased vasoconstriction]]], in Aorta, Thoracic (PMID 24932781)
- polyethylene glycol-superoxide dismutase inhibits the reaction [AGT protein inhibits the reaction [Acetylcholine inhibits the reaction [Phenylephrine results in increased vasoconstriction]]], in Aorta, Thoracic (PMID 17374653)
- quercetin 3-O-glucuronide inhibits the reaction [Ditiocarb inhibits the reaction [Acetylcholine inhibits the reaction [Phenylephrine results in increased vasoconstriction]]], in Aorta (PMID 18801486)
- quercetin 3-O-glucuronide inhibits the reaction [EDN1 protein inhibits the reaction [Acetylcholine inhibits the reaction [Phenylephrine results in increased vasoconstriction]]], in Aorta (PMID 18801486)
- quercetin 3'-sulfate inhibits the reaction [Ditiocarb inhibits the reaction [Acetylcholine inhibits the reaction [Phenylephrine results in increased vasoconstriction]]], in Aorta (PMID 18801486)
- Quercetin inhibits the reaction [AGT protein inhibits the reaction [Acetylcholine inhibits the reaction [Phenylephrine results in increased vasoconstriction]]], in Aorta, Thoracic (PMID 17374653)
- Quercetin inhibits the reaction [Ditiocarb inhibits the reaction [Acetylcholine inhibits the reaction [Phenylephrine results in increased vasoconstriction]]], in Aorta (PMID 18801486)
- Quercetin inhibits the reaction [EDN1 protein inhibits the reaction [Acetylcholine inhibits the reaction [Phenylephrine results in increased vasoconstriction]]], in Aorta (PMID 18801486)
- Quercetin metabolite inhibits the reaction [Ditiocarb inhibits the reaction [Acetylcholine inhibits the reaction [Phenylephrine results in increased vasoconstriction]]], in Aorta (PMID 18801486)
- Ramipril promotes the reaction [Acetylcholine inhibits the reaction [Norepinephrine results in increased vasoconstriction]], in Aorta (PMID 17139187)
- XDH inhibits the reaction [Acetylcholine inhibits the reaction [Norepinephrine results in increased vasoconstriction]], in Aorta, Endothelium, Vascular (PMID 8739250)
- zopolrestat inhibits the reaction [Fructose inhibits the reaction [Acetylcholine results in decreased vasoconstriction]], in Aorta (PMID 27287418)
- 3-methylquercetin inhibits the reaction [EDN1 protein inhibits the reaction [Acetylcholine results in increased vasodilation]], in Aorta (PMID 18436224)
- 6-chloro-2,3,4,9-tetrahydro-1H-carbazole-1-carboxamide inhibits the reaction [Acetylcholine affects vasodilation], in Aorta (PMID 23422569)
- acetovanillone inhibits the reaction [EDN1 protein inhibits the reaction [Acetylcholine results in increased vasodilation]], in Aorta (PMID 18436224)
- acetovanillone inhibits the reaction [Niacinamide inhibits the reaction [Acetylcholine affects vasodilation]], in Aorta (PMID 23422569)
- acetovanillone inhibits the reaction [Nicotine inhibits the reaction [Acetylcholine results in increased vasodilation]], in Basilar Artery (PMID 19246430)
- acetovanillone inhibits the reaction [Ozone inhibits the reaction [Acetylcholine results in increased vasodilation]], in Coronary Vessels (PMID 25962394)
- Acetylcholine affects vasodilation, in Liver (PMID 23262250)
- Acetylcholine affects vasodilation, in Adipose Tissue, Aorta, Thoracic (PMID 25108154)
- Acetylcholine affects vasodilation, in Aorta (PMID 23422569)
- Acetylcholine affects vasodilation, in Aorta, Thoracic, Endothelial Cells (PMID 19943121)
- Acetylcholine affects vasodilation, in Aorta, Thoracic (PMID 17658639)
- [Acetylcholine co-treated with Lipopolysaccharides] results in increased vasodilation, in Lung (PMID 10598616)
- Acetylcholine promotes the reaction [endothelium-dependent hyperpolarization factor results in increased vasodilation], in Mesenteric Arteries (PMID 17675792)
- Acetylcholine results in increased vasodilation, in Lung (PMID 10598616, 34778934)
- Acetylcholine results in increased vasodilation, in Aorta (PMID 12010179, 15917999, 16331104)
- Acetylcholine results in increased vasodilation, in Mesenteric Arteries (PMID 11448484, 2355452, 23760256)
- Acetylcholine results in increased vasodilation, in Aorta, Endothelium, Vascular (PMID 8739250)
- Acetylcholine results in increased vasodilation, in Blood Vessels (PMID 12022243, 17170375, 20422371)
- Acetylcholine results in increased vasodilation, in Cardiovascular System (PMID 19337130)
- Acetylcholine results in increased vasodilation, in Muscle, Skeletal (PMID 11230718)
- Acetylcholine results in increased vasodilation, in Basilar Artery (PMID 19246430)
- Acetylcholine results in increased vasodilation, in Kidney (PMID 16290053)
- Acetylcholine results in increased vasodilation, in Femoral Artery (PMID 19633451)
- Acetylcholine results in increased vasodilation, in Blood Vessels, Mesenteric Arteries, Arterioles (PMID 17161436)
- Acetylcholine results in increased vasodilation, in Coronary Vessels (PMID 25962394, 8377844, 9024015)
- Acetylcholine results in increased vasodilation, in Muscle, Skeletal, Blood Vessels (PMID 1321188)
- Acetylcholine results in increased vasodilation, in Aorta, Thoracic (PMID 15265802, 22535755, 28987480)
- Acetylcholine results in increased vasodilation, in Coronary Vessels, Arterioles (PMID 20033351)
- Acetylcholine results in increased vasodilation, in Tail, Blood Vessels (PMID 10790511)
- Acetylcholine results in increased vasodilation, in Kidney, Blood Vessels (PMID 8878783)
- Acetylcholine results in increased vasodilation, in Carotid Arteries (PMID 1974660, 2727987)
- Acetylcholine results in increased vasodilation, in Mesenteric Arteries, Arterioles (PMID 16828118)
- Acetylcholine results in increased vasodilation, in Arteries (PMID 15044186)
- Acetylcholine results in increased vasodilation, in Middle Cerebral Artery (PMID 23443725)
- Acetylcholine results in increased vasodilation, in Pulmonary Artery (PMID 25460361)
- Acetylcholine results in increased vasodilation, in Cerebral Arteries (PMID 26818681)
- AGT protein inhibits the reaction [Acetylcholine results in increased vasodilation], in Aorta, Thoracic (PMID 15502880)
- AGT protein modified form inhibits the reaction [Sodium Chloride, Dietary inhibits the reaction [Acetylcholine results in increased vasodilation]], in Middle Cerebral Artery (PMID 23443725)
- AICA ribonucleotide inhibits the reaction [Palmitic Acid inhibits the reaction [Acetylcholine affects vasodilation]], in Adipose Tissue, Aorta, Thoracic (PMID 25108154)
- AICA ribonucleotide promotes the reaction [Acetylcholine affects vasodilation], in Adipose Tissue, Aorta, Thoracic (PMID 25108154)
- alpha-tocopherol phosphate inhibits the reaction [XDH inhibits the reaction [Acetylcholine results in increased vasodilation]], in Aorta, Endothelium, Vascular (PMID 8739250)
- Aluminum Chloride inhibits the reaction [Acetylcholine results in increased vasodilation], in Mesenteric Arteries (PMID 28826906)
- Atorvastatin inhibits the reaction [sodium arsenite inhibits the reaction [Acetylcholine affects vasodilation]], in Aorta, Thoracic, Endothelial Cells (PMID 19943121)
- Atorvastatin inhibits the reaction [sodium arsenite inhibits the reaction [Acetylcholine affects vasodilation]], in Aorta, Thoracic (PMID 17658639)
- Atorvastatin inhibits the reaction [Uric Acid inhibits the reaction [Acetylcholine affects vasodilation]], in Aorta, Thoracic (PMID 17658639)
- Atropine inhibits the reaction [Acetylcholine results in increased vasodilation], in Carotid Arteries (PMID 1974660)
- benphothiamine inhibits the reaction [sodium arsenite inhibits the reaction [Acetylcholine affects vasodilation]], in Aorta, Thoracic, Endothelial Cells (PMID 19943121)
- bis(maltolato)oxovanadium(IV) inhibits the reaction [sodium arsenite inhibits the reaction [Acetylcholine affects vasodilation]], in Aorta, Thoracic (PMID 17658639)
- bis(maltolato)oxovanadium(IV) inhibits the reaction [Uric Acid inhibits the reaction [Acetylcholine affects vasodilation]], in Aorta, Thoracic (PMID 17658639)
- Carbon Tetrachloride inhibits the reaction [Acetylcholine affects vasodilation], in Liver (PMID 23262250)
- CAT protein inhibits the reaction [Nitric Oxide deficiency inhibits the reaction [Acetylcholine results in increased vasodilation]], in Blood Vessels (PMID 12883323)
- chelerythrine inhibits the reaction [Acetylcholine results in increased vasodilation], in Aorta (PMID 18436224)
- Clofibrate inhibits the reaction [Niacinamide inhibits the reaction [Acetylcholine affects vasodilation]], in Aorta (PMID 23422569)
- cobaltiprotoporphyrin inhibits the reaction [Dietary Fats inhibits the reaction [Acetylcholine results in increased vasodilation]], in Aorta (PMID 25959017)
- crocin inhibits the reaction [Diazinon inhibits the reaction [Acetylcholine results in increased vasodilation]], in Aorta (PMID 24392635)
- Diazinon inhibits the reaction [Acetylcholine results in increased vasodilation], in Aorta (PMID 24392635)
- [Dietary Fats co-treated with Dietary Carbohydrates] inhibits the reaction [Acetylcholine results in increased vasodilation], in Aorta, Thoracic (PMID 22535755)
- Dietary Fats inhibits the reaction [Acetylcholine results in increased vasodilation], in Aorta (PMID 25959017)
- dorsomorphin inhibits the reaction [AICA ribonucleotide promotes the reaction [Acetylcholine affects vasodilation]], in Adipose Tissue, Aorta, Thoracic (PMID 25108154)
- dorsomorphin inhibits the reaction [Metformin promotes the reaction [Acetylcholine affects vasodilation]], in Adipose Tissue, Aorta, Thoracic (PMID 25108154)
- dorsomorphin inhibits the reaction [Resveratrol promotes the reaction [Acetylcholine affects vasodilation]], in Adipose Tissue, Aorta, Thoracic (PMID 25108154)
- dorsomorphin inhibits the reaction [Salicylic Acid promotes the reaction [Acetylcholine affects vasodilation]], in Adipose Tissue, Aorta, Thoracic (PMID 25108154)
- EDN1 protein inhibits the reaction [Acetylcholine results in increased vasodilation], in Aorta (PMID 18436224)
- Enalapril affects the reaction [Acetylcholine results in increased vasodilation], in Blood Vessels, Mesenteric Arteries, Arterioles (PMID 17161436)
- Fructose inhibits the reaction [Acetylcholine affects vasodilation], in Adipose Tissue, Aorta, Thoracic (PMID 25108154)
- Fructose inhibits the reaction [Acetylcholine results in increased vasodilation], in Aorta (PMID 12010179)
- Glyburide inhibits the reaction [bis(maltolato)oxovanadium(IV) inhibits the reaction [sodium arsenite inhibits the reaction [Acetylcholine affects vasodilation]]], in Aorta, Thoracic (PMID 17658639)
- Glyburide inhibits the reaction [bis(maltolato)oxovanadium(IV) inhibits the reaction [Uric Acid inhibits the reaction [Acetylcholine affects vasodilation]]], in Aorta, Thoracic (PMID 17658639)
- Halothane inhibits the reaction [Acetylcholine results in increased vasodilation], in Coronary Vessels (PMID 9024015)
- Indapamide promotes the reaction [Acetylcholine results in increased vasodilation], in Femoral Artery (PMID 19633451)
- [Indomethacin co-treated with Mercuric Chloride] inhibits the reaction [Acetylcholine results in increased vasodilation], in Tail, Blood Vessels (PMID 10790511)
- Indomethacin inhibits the reaction [Acetylcholine results in increased vasodilation], in Blood Vessels (PMID 12883323)
- Indomethacin inhibits the reaction [Acetylcholine results in increased vasodilation], in Coronary Vessels, Arterioles (PMID 20033351)
- Indomethacin promotes the reaction [Acetylcholine results in increased vasodilation], in Aorta, Thoracic (PMID 15265802)
- INO 1001 inhibits the reaction [AGT protein inhibits the reaction [Acetylcholine results in increased vasodilation]], in Aorta, Thoracic (PMID 15502880)
- isocarbophos inhibits the reaction [Acetylcholine results in increased vasodilation], in Cerebral Arteries (PMID 26818681)
- Isoflurane inhibits the reaction [Acetylcholine results in increased vasodilation], in Coronary Vessels (PMID 9024015)
- lead acetate inhibits the reaction [Acetylcholine results in increased vasodilation], in Mesenteric Arteries (PMID 23760256)
- Lipopolysaccharides inhibits the reaction [Acetylcholine results in increased vasodilation], in Muscle, Skeletal (PMID 11230718)
- Losartan affects the reaction [Acetylcholine results in increased vasodilation], in Blood Vessels, Mesenteric Arteries, Arterioles (PMID 17161436)
- Losartan promotes the reaction [Acetylcholine results in increased vasodilation], in Aorta (PMID 9218180, 9797178)
- malaoxon inhibits the reaction [Acetylcholine results in increased vasodilation], in Lung (PMID 34778934)
- Melatonin inhibits the reaction [[sodium arsenite results in increased abundance of Arsenic] inhibits the reaction [Acetylcholine results in increased vasodilation]], in Aorta (PMID 35598369)
- Mercuric Chloride inhibits the reaction [Acetylcholine results in increased vasodilation], in Tail, Blood Vessels (PMID 10790511)
- Mercuric Chloride inhibits the reaction [Acetylcholine results in increased vasodilation], in Aorta, Thoracic (PMID 28987480)
- Metformin inhibits the reaction [Fructose inhibits the reaction [Acetylcholine affects vasodilation]], in Adipose Tissue, Aorta, Thoracic (PMID 25108154)
- Metformin inhibits the reaction [Palmitic Acid inhibits the reaction [Acetylcholine affects vasodilation]], in Adipose Tissue, Aorta, Thoracic (PMID 25108154)
- Metformin promotes the reaction [Acetylcholine affects vasodilation], in Adipose Tissue, Aorta, Thoracic (PMID 25108154)
- Monocrotaline inhibits the reaction [Acetylcholine results in increased vasodilation], in Pulmonary Artery (PMID 25460361)
- Naltrexone affects the reaction [Acetylcholine results in increased vasodilation], in Aorta (PMID 15917999)
- Naltrexone promotes the reaction [Acetylcholine results in increased vasodilation], in Mesenteric Arteries (PMID 11448484)
- Niacinamide inhibits the reaction [Acetylcholine affects vasodilation], in Aorta (PMID 23422569)
- Niacinamide inhibits the reaction [AICA ribonucleotide promotes the reaction [Acetylcholine affects vasodilation]], in Adipose Tissue, Aorta, Thoracic (PMID 25108154)
- Niacinamide inhibits the reaction [Metformin promotes the reaction [Acetylcholine affects vasodilation]], in Adipose Tissue, Aorta, Thoracic (PMID 25108154)
- Niacinamide inhibits the reaction [Resveratrol promotes the reaction [Acetylcholine affects vasodilation]], in Adipose Tissue, Aorta, Thoracic (PMID 25108154)
- Niacinamide inhibits the reaction [Salicylic Acid promotes the reaction [Acetylcholine affects vasodilation]], in Adipose Tissue, Aorta, Thoracic (PMID 25108154)
- Nicotine inhibits the reaction [Acetylcholine results in increased vasodilation], in Basilar Artery (PMID 19246430)
- Nitric Oxide affects the reaction [Acetylcholine results in increased vasodilation], in Kidney, Blood Vessels (PMID 8878783)
- Nitric Oxide analog inhibits the reaction [XDH inhibits the reaction [Acetylcholine results in increased vasodilation]], in Aorta, Endothelium, Vascular (PMID 8739250)
- Nitric Oxide deficiency inhibits the reaction [Acetylcholine results in increased vasodilation], in Aorta (PMID 17610863)
- Nitric Oxide deficiency inhibits the reaction [Acetylcholine results in increased vasodilation], in Mesenteric Arteries (PMID 17610863)
- Nitric Oxide deficiency inhibits the reaction [Acetylcholine results in increased vasodilation], in Blood Vessels (PMID 12883323)
- N-(oxo-5,6-dihydrophenanthridin-2-yl)-N,N-dimethylacetamide hydrochloride inhibits the reaction [AGT protein inhibits the reaction [Acetylcholine results in increased vasodilation]], in Aorta, Thoracic (PMID 15502880)
- olmesartan affects the reaction [Acetylcholine results in increased vasodilation], in Blood Vessels (PMID 17170375)
- Ozone inhibits the reaction [Acetylcholine results in increased vasodilation], in Coronary Vessels (PMID 25962394)
- Palmitic Acid inhibits the reaction [Acetylcholine affects vasodilation], in Adipose Tissue, Aorta, Thoracic (PMID 25108154)
- Paraoxon inhibits the reaction [Acetylcholine results in increased vasodilation], in Lung (PMID 34778934)
- PARP1 protein affects the reaction [AGT protein inhibits the reaction [Acetylcholine results in increased vasodilation]], in Aorta, Thoracic (PMID 15502880)
- Peptides inhibits the reaction [Mercuric Chloride inhibits the reaction [Acetylcholine results in increased vasodilation]], in Aorta, Thoracic (PMID 28987480)
- Pravastatin affects the reaction [Acetylcholine results in increased vasodilation], in Blood Vessels (PMID 17170375)
- Propranolol inhibits the reaction [Nitric Oxide deficiency inhibits the reaction [Acetylcholine results in increased vasodilation]], in Mesenteric Arteries (PMID 17610863)
- Quercetin inhibits the reaction [[Dietary Fats co-treated with Dietary Carbohydrates] inhibits the reaction [Acetylcholine results in increased vasodilation]], in Aorta, Thoracic (PMID 22535755)
- Quercetin inhibits the reaction [EDN1 protein inhibits the reaction [Acetylcholine results in increased vasodilation]], in Aorta (PMID 18436224)
- Quercetin promotes the reaction [Acetylcholine results in increased vasodilation], in Aorta (PMID 16331104)
- Quinapril inhibits the reaction [Fructose inhibits the reaction [Acetylcholine results in increased vasodilation]], in Aorta (PMID 12010179)
- Ramipril promotes the reaction [Acetylcholine results in increased vasodilation], in Aorta (PMID 8994995)
- Ramipril promotes the reaction [Acetylcholine results in increased vasodilation], in Blood Vessels (PMID 12022243)
- Resveratrol inhibits the reaction [6-chloro-2,3,4,9-tetrahydro-1H-carbazole-1-carboxamide inhibits the reaction [Acetylcholine affects vasodilation]], in Aorta (PMID 23422569)
- Resveratrol inhibits the reaction [Carbon Tetrachloride inhibits the reaction [Acetylcholine affects vasodilation]], in Liver (PMID 23262250)
- Resveratrol inhibits the reaction [Fructose inhibits the reaction [Acetylcholine affects vasodilation]], in Adipose Tissue, Aorta, Thoracic (PMID 25108154)
- Resveratrol inhibits the reaction [Niacinamide inhibits the reaction [Acetylcholine affects vasodilation]], in Aorta (PMID 23422569)
- Resveratrol inhibits the reaction [Palmitic Acid inhibits the reaction [Acetylcholine affects vasodilation]], in Adipose Tissue, Aorta, Thoracic (PMID 25108154)
- Resveratrol inhibits the reaction [sirtinol inhibits the reaction [Acetylcholine affects vasodilation]], in Aorta (PMID 23422569)
- Resveratrol promotes the reaction [Acetylcholine affects vasodilation], in Adipose Tissue, Aorta, Thoracic (PMID 25108154)
- Rosiglitazone inhibits the reaction [sodium arsenite inhibits the reaction [Acetylcholine results in increased vasodilation]], in Blood Vessels (PMID 20422371)
- Rosuvastatin Calcium promotes the reaction [Acetylcholine results in increased vasodilation], in Arteries (PMID 15044186)
- Salicylic Acid inhibits the reaction [Palmitic Acid inhibits the reaction [Acetylcholine affects vasodilation]], in Adipose Tissue, Aorta, Thoracic (PMID 25108154)
- Salicylic Acid promotes the reaction [Acetylcholine affects vasodilation], in Adipose Tissue, Aorta, Thoracic (PMID 25108154)
- sepiapterin inhibits the reaction [EDN1 protein inhibits the reaction [Acetylcholine results in increased vasodilation]], in Aorta (PMID 18436224)
- Simvastatin inhibits the reaction [Nitric Oxide deficiency inhibits the reaction [Acetylcholine results in increased vasodilation]], in Blood Vessels (PMID 12883323)
- Simvastatin promotes the reaction [Acetylcholine results in increased vasodilation], in Kidney (PMID 16290053)
- SIRT1 protein affects the reaction [Acetylcholine affects vasodilation], in Aorta (PMID 23422569)
- sirtinol inhibits the reaction [Acetylcholine affects vasodilation], in Aorta (PMID 23422569)
- sodium arsenite inhibits the reaction [Acetylcholine affects vasodilation], in Aorta, Thoracic, Endothelial Cells (PMID 19943121)
- sodium arsenite inhibits the reaction [Acetylcholine affects vasodilation], in Aorta, Thoracic (PMID 17658639)
- sodium arsenite inhibits the reaction [Acetylcholine results in increased vasodilation], in Blood Vessels (PMID 20422371)
- [sodium arsenite results in increased abundance of Arsenic] inhibits the reaction [Acetylcholine results in increased vasodilation], in Aorta (PMID 35598369)
- [Sodium Chloride co-treated with Desoxycorticosterone] inhibits the reaction [Acetylcholine results in increased vasodilation], in Mesenteric Arteries (PMID 9353849)
- Sodium Chloride, Dietary inhibits the reaction [Acetylcholine results in increased vasodilation], in Middle Cerebral Artery (PMID 23443725)
- [Sodium co-treated with Streptozocin] inhibits the reaction [Acetylcholine promotes the reaction [endothelium-dependent hyperpolarization factor results in increased vasodilation]], in Mesenteric Arteries (PMID 17675792)
- Sorafenib inhibits the reaction [Acetylcholine results in increased vasodilation], in Mesenteric Arteries (PMID 33503445)
- Streptozocin inhibits the reaction [Acetylcholine results in increased vasodilation], in Aorta, Thoracic (PMID 29181404)
- tempol inhibits the reaction [Indomethacin promotes the reaction [Acetylcholine results in increased vasodilation]], in Aorta, Thoracic (PMID 15265802)
- tin protoporphyrin IX inhibits the reaction [cobaltiprotoporphyrin inhibits the reaction [Dietary Fats inhibits the reaction [Acetylcholine results in increased vasodilation]]], in Aorta (PMID 25959017)
- titanium dioxide inhibits the reaction [Acetylcholine results in increased vasodilation], in Coronary Vessels, Arterioles (PMID 20033351)
- Uric Acid inhibits the reaction [Acetylcholine affects vasodilation], in Aorta, Thoracic (PMID 17658639)
- Vitamin E inhibits the reaction [Diazinon inhibits the reaction [Acetylcholine results in increased vasodilation]], in Aorta (PMID 24392635)
- XDH inhibits the reaction [Acetylcholine results in increased vasodilation], in Aorta, Endothelium, Vascular (PMID 8739250)
